OGFRP1 (Homo sapiens): relations recorded in Comparative Toxicogenomics Database

OGFRP1 is affected by sodium arsenite [PMID 34032870].